Drug: Bezitramide (INN)
KEGG drug D07289
Also called: Burgodin (TN)

[Properties]
Formula: C31H32N4O2
Exact mass: 492.2525
Mol weight: 492.61

[Efficacy]
Analgesic

[Interactions]
DDI search

[Class]
Analgesic
DG01984  Opioid analgesics

[Classification]
Anatomical Therapeutic Chemical (ATC) classification > N NERVOUS SYSTEM > N02 ANALGESICS > N02A OPIOIDS > N02AC Diphenylpropylamine derivatives > N02AC05 Bezitramide
Drug groups > Analgesic > DG01984  Opioid analgesics
Narcotics and psychotropics in Japan [br08308.html] > Narcotics by Cabinet Order Article 1 (163 substances)

[Comment]
Diphenylpropylamine derivative
ATC code: N02AC05

[Cross-references]
CAS: 15301-48-1
PubChem: 51091626
LigandBox: D07289
NIKKAJI: J8.541C
